Automatic matches of the figure's words to Homo sapiens gene names (unchecked): MB, BRPF1, SRC, LYN, CD34, MTOR, AHR, THPO
Automatic matches of the figure's words to Mus musculus gene names (unchecked): Mb, Mv, Brpf1, Src, Lyn, act, Cd34, Sr1, Mtor, Ahr, Thpo, Flt3l

Caption: Overview of substances that expand HSCs in vitro. Substances can be classified into 3 categories based on their action on HSC expansion: act by biologic molecules, act on surface phenotype (CD34+), and act on signaling pathway. Biologic molecules act by producing bioactivators to create necessary substances to expand HSCs. CD34+ is the typical phenotype that stimulates HSC expansion. The signaling pathway has been previously discussed.
Paper: New Insights into Hematopoietic Stem Cell Expansion to Stimulate Repopulation of the Adult Blood System for Transplantation. Jiangying Xuan, et al. Life (Basel). 2022 May;12(5):716. PMC9146250, F3
Pathway figure: New Insights into Hematopoietic Stem Cell Expansion to Stimulate Repopulation of the Adult Blood System for Transplantation
